Target: death associated protein kinase 1
Class: enzyme
Family: Death-associated kinase (DAPK) family
Genes: human DAPK1; mouse Dapk1; rat Dapk1

Ligands:
staurosporine (inhibitor, inhibition; pIC50 9.3; human; PMID 19397322)